Organism: Homo sapiens

Components:
RPAP3 (RNA polymerase II-associated protein 3, UniProt Q9H6T3)
PIH1D1 (PIH1 domain-containing protein 1, UniProt Q9NWS0)
RUVBL2 (RuvB-like 2, UniProt Q9Y230), 6 copies
RUVBL1 (RuvB-like 1, UniProt Q9Y265), 6 copies

EC: 3.6.4.12
Rhea reactions: RHEA:13065
PDB structures: 6fo1
Evidence: physical interaction evidence used in manual assertion (ECO:0000353); intact:EBI-9821490
References: PMID 31738558, PMID 29662061

Complex: R2TP core co-chaperone complex
Complex Portal accession: CPX-6143

Co-chaperone that works together with HSP90 in the activation and assembly of several macromolecular complexes, including RNA polymerase II, TSC1-TSC2 (CPX-6142) and mTORC1 (CPX-503). Together with URI1 prefoldin complex (CPX-6144), POLR2E (P19388), ASDURF (L0R819) and WDR92 (Q96MX6) it forms the PAQosome complex (CPX-6145), which also acts as co-chaperone, but with different target specificities.

Properties: Consists ofa single hexameric ring of RUVBL1-RUVBL2 dimers.

Gene Ontology: ATPase activity (GO:0016887); ATP binding (GO:0005524); protein folding chaperone (GO:0044183); protein stabilization (GO:0050821); R2TP complex (GO:0097255)